Regulation of retinoblastoma protein
Source: NCI Pathway Interaction Database, through Pathway Commons. Organism: Homo sapiens.
Genes (61): AATF, ABL1, ATF2, ATF7, BGLAP, BRD2, CBX4, CCNA2, CCND1, CCND2, CCND3, CCNE1, CDK2, CDK4, CDK6, CDKN1A, CDKN1B, CDKN2A, CEBPA, CEBPB, CEBPD, CKM, CREBBP, CSF2, CTBP1, DNMT1, E2F1, E2F2, E2F3, E2F4, ELF1, EP300, GSC, HDAC1, HDAC3, ID2, JUN, MEF2C, MET, MITF, MYL1, MYOD1, PAX3, PPARG, PPP2CA, PPP2R3B, RAF1, RB1, RBBP4, RBP2, SFTPD, SIRT1, SKP2, SMARCA4, SMARCB1, SPI1, SUV39H1, TAF1, TBP, TFDP1, TGFB2
Small molecules (1): Ca ++
The pairs below are inferred automatically from reactions and complexes. Any citations are for those, not for the pair itself.

Relations between its molecules:
- Ca ++ affects RB1 [PMID 17991896].
- CCNA2 changes the state of ABL1 [PMID 8242749, 8626527]; E2F1, E2F3 [PMID 7958856, 8033208, 8626527, 16360038]; E2F2, TFDP1 [PMID 8626527, 16360038]; RB1 [PMID 8242749, 8626527, 10323868, 10375532, 12730199, 16360038 and 4 more].
- CCND1 changes the state of E2F1, E2F2, E2F3 [PMID 1826560, 1828392, 1828393, 1828394, 8246996, 8413249 and 10 more]; HDAC1 [PMID 8449399, 8805225, 10778858, 16360038]; RB1 [PMID 1826560, 1828392, 1828393, 1828394, 8246996, 8413249 and 21 more]; SUV39H1 [PMID 11533237]; TFDP1 [PMID 1826560, 1828392, 1828393, 1828394, 7797074, 8246996 and 14 more].
- CCND2 changes the state of E2F1, E2F2, E2F3 [PMID 1826560, 1828392, 1828393, 1828394, 8246996, 8413249 and 10 more]; HDAC1 [PMID 8449399, 8805225, 10778858, 16360038]; RB1 [PMID 1826560, 1828392, 1828393, 1828394, 8246996, 8413249 and 18 more]; SUV39H1 [PMID 11533237]; TFDP1 [PMID 1826560, 1828392, 1828393, 1828394, 7797074, 8246996 and 14 more].
- CCND3 changes the state of E2F1, E2F2, E2F3 [PMID 1826560, 1828392, 1828393, 1828394, 8246996, 8413249 and 10 more]; HDAC1 [PMID 8449399, 8805225, 10778858, 16360038]; RB1 [PMID 1826560, 1828392, 1828393, 1828394, 8246996, 8413249 and 22 more]; SUV39H1 [PMID 11533237]; TFDP1 [PMID 1826560, 1828392, 1828393, 1828394, 7797074, 8246996 and 14 more].
- CCNE1 changes the state of E2F1, E2F2, E2F3 [PMID 1826560, 1828392, 1828393, 1828394, 8246996, 8413249 and 8 more]; RB1 [PMID 1826560, 1828392, 1828393, 1828394, 8246996, 8413249 and 18 more]; TFDP1 [PMID 1826560, 1828392, 1828393, 1828394, 8246996, 8413249 and 9 more].
- CDK2 changes the state of ABL1 [PMID 8242749, 8626527]; E2F1, E2F3 [PMID 1826560, 1828392, 1828393, 1828394, 7958856, 8033208 and 11 more]; E2F2 [PMID 1826560, 1828392, 1828393, 1828394, 8246996, 8413249 and 9 more]; RB1 [PMID 1756735, 1826560, 1828392, 1828393, 1828394, 8242749 and 227 more]; TFDP1 [PMID 1826560, 1828392, 1828393, 1828394, 8246996, 8413249 and 10 more].
- CDK4 changes the state of E2F1, E2F2, E2F3 [PMID 1826560, 1828392, 1828393, 1828394, 8246996, 8413249 and 10 more]; HDAC1 [PMID 8449399, 8805225, 10778858, 16360038]; RB1 [PMID 1756735, 1826560, 1828392, 1828393, 1828394, 8246996 and 232 more]; SUV39H1 [PMID 11533237]; TFDP1 [PMID 1826560, 1828392, 1828393, 1828394, 7797074, 8246996 and 14 more].
- CDK6 changes the state of E2F1, E2F2, E2F3 [PMID 1826560, 1828392, 1828393, 1828394, 8246996, 8413249 and 10 more]; HDAC1 [PMID 8449399, 8805225, 10778858, 16360038]; RB1 [PMID 1756735, 1826560, 1828392, 1828393, 1828394, 8246996 and 221 more]; SUV39H1 [PMID 11533237]; TFDP1 [PMID 1826560, 1828392, 1828393, 1828394, 7797074, 8246996 and 14 more].
- CDKN1A changes the state of E2F1, E2F2, E2F3 [PMID 1826560, 1828392, 1828393, 1828394, 8246996, 8413249 and 8 more]; RB1 [PMID 1826560, 1828392, 1828393, 1828394, 8246996, 8413249 and 15 more]; TFDP1 [PMID 1826560, 1828392, 1828393, 1828394, 7797074, 8246996 and 12 more].
- CDKN2A changes the state of E2F1, E2F2, E2F3, HDAC1, TFDP1 [PMID 8449399, 8805225, 10778858, 16360038].
- Each of CREBBP, EP300, SIRT1 changes the state of RB1 [PMID 11433299, 16374512, 17620057].
- Each of E2F1, E2F2, E2F3, TFDP1 changes the state of MEF2C [PMID 10322110]; SPI1, TBP [PMID 7596417].
- MYOD1 changes the state of MEF2C [PMID 10322110].
- RB1 changes the state of MEF2C [PMID 10322110]; SPI1, TBP [PMID 7596417]; TAF1 [PMID 9858607].
- CCNA2 controls phosphorylation of RB1 [PMID 8242749, 8626527, 10323868, 10375532, 12730199, 16360038 and 1 more].
- CCND1 controls phosphorylation of RB1 [PMID 8449399, 8805225, 9190208, 9380698, 9447971, 10207050 and 10 more].
- CCND2 controls phosphorylation of RB1 [PMID 8449399, 8805225, 9190208, 9447971, 10207050, 10499802 and 8 more].
- CCND3 controls phosphorylation of RB1 [PMID 8449399, 8805225, 9190208, 9447971, 9508775, 10207050 and 12 more].
- CCNE1 controls phosphorylation of RB1 [PMID 10499802, 11433299, 16360038].
- CDK2 controls phosphorylation of RB1 [PMID 1756735, 8242749, 8626527, 9003781, 9010227, 9139732 and 207 more].
- CDK4 controls phosphorylation of RB1 [PMID 1756735, 8449399, 8626527, 8805225, 9003781, 9010227 and 221 more].
- CDK6 controls phosphorylation of RB1 [PMID 1756735, 8449399, 8626527, 8805225, 9003781, 9139732 and 210 more].
- CDKN1A controls phosphorylation of RB1 [PMID 9190208, 9447971, 10207050, 10499802, 11032757, 11416152 and 5 more].
- CDKN2A controls phosphorylation of RB1 [PMID 8449399, 8805225, 10778858, 16360038].
- Each of PPP2CA, PPP2R3B controls phosphorylation of RB1 [PMID 11003670, 14527418, 17991896].
- RAF1 controls phosphorylation of RB1 [PMID 9819434].
- RB1 controls phosphorylation of ATF2 [PMID 7535770, 7737130, 7839144, 10903740, 11566021].
- ATF2 controls expression of TGFB2 [PMID 1641004, 11566021].
- ATF7 controls expression of TGFB2 [PMID 11566021].
- Each of CEBPA, CEBPB, CEBPD controls expression of SFTPD [PMID 11596110].
- ELF1 controls expression of CSF2 [PMID 8289796, 8493578].
- MEF2C controls expression of CKM [PMID 10322110].
- MITF controls expression of CDKN1A [PMID 7664346, 8242752, 8343963, 8988173, 11231058, 12086670 and 18 more].
- MYOD1 controls expression of MYL1 [PMID 9464541].
- PAX3 controls expression of MET, MYL1 [PMID 9464541].
- RB1 controls expression of BGLAP [PMID 7891679, 9182762, 11038178, 11545733, 12231506, 14765127 and 7 more]; BRD2 [PMID 15949438]; CDKN1A [PMID 15716956]; MET, MYL1 [PMID 9464541]; SFTPD [PMID 11596110]; TGFB2 [PMID 11566021].
- RBP2 controls expression of BRD2 [PMID 15949438].
- SMARCA4 controls expression of CDKN1A [PMID 7796420, 14673169, 14729964, 17110336, 17409421, 17707234 and 5 more].
- SMARCB1 controls expression of CDKN1A [PMID 14673169, 14729964].
- Found in complexes with one another: DNMT1, E2F1, HDAC1, RB1, TFDP1 [PMID 1531040, 7969176, 9491888, 10778858, 10888886, 11884602 and 6 more].
- Found in complexes with one another: E2F2, HDAC3, RB1, RBBP4, TFDP1 [PMID 14681455, 23842645, 33952804, 35082292].
- Found in complexes with one another: AATF, E2F3, RB1, TFDP1 [PMID 14681455].
- Found in complexes with one another: E2F1, RB1, SPI1, TFDP1.
- Found in complexes with one another: E2F1, RB1, SUV39H1, TFDP1.
- Found in complexes with one another: CBX4, CTBP1, E2F4, RB1, TFDP1 [PMID 9380698, 12150994, 12700765, 14681455, 23842645, 27753528 and 1 more].
- Found in complexes with one another: E2F1, ELF1, RB1.
- Found in complexes with one another: HDAC3, PPARG, RB1.
- Found in complexes with one another: ABL1, RB1.
- Found in complexes with one another: ID2, RB1.
- Found in complexes with one another: JUN, RB1.
- Found in complexes with one another: RB1, SKP2.
- Found in complexes with one another: E2F1, HDAC3, RBBP4.
- Found in complexes with one another: AATF, E2F1.
- Found in complexes with one another: DNMT1, E2F2, HDAC1.
- Found in complexes with one another: AATF, E2F2.
- Found in complexes with one another: E2F2, SPI1.
- Found in complexes with one another: E2F2, SUV39H1.
- Found in complexes with one another: E2F2, ELF1.
- Found in complexes with one another: DNMT1, E2F3, HDAC1.
- Found in complexes with one another: E2F3, HDAC3, RBBP4.
- Found in complexes with one another: E2F3, SPI1.
- Found in complexes with one another: E2F3, SUV39H1.
- Found in complexes with one another: E2F3, ELF1.
- Found in complexes with one another: HDAC1, RBBP4 [PMID 9150133, 9150135, 9651585, 9702189, 9790534, 9804427 and 32 more].
- Found in complexes with one another: GSC, SPI1.
- Found in complexes with one another: SPI1, TBP [PMID 14647463].
- Found in complexes with one another: CCND1, CDK4, CDKN2A [PMID 7739547, 7903056, 8930396, 9447971, 9467962, 14681455 and 1 more].
- Found in complexes with one another: CCND2, CDK6, CDKN2A [PMID 7739547, 9447971].
- Found in complexes with one another: CCND3, CDK4, CDKN2A [PMID 8930396, 9447971, 14681455].
- Found in complexes with one another: CCNA2, CDK2 [PMID 8475101, 12006500, 14681455, 16009130].
- Found in complexes with one another: CCNE1, CDK2 [PMID 8560263, 14681455, 15838514, 17409098].
- Found in complexes with one another: CDK2, CDKN1A [PMID 7903056].
- Found in complexes with one another: CDK2, CDKN1B [PMID 17409098].
- Found in complexes with one another: CCND2, CDK4 [PMID 7739547, 9447971, 14681455, 15065884].
- Found in complexes with one another: CCND1, CDK6 [PMID 8930396, 9447971, 14681455].
- Found in complexes with one another: CCND3, CDK6 [PMID 8930396, 9447971, 14681455].
- Found in complexes with one another: CDKN1B, SKP2 [PMID 17409098].
- Found in complexes with one another: PPP2CA, PPP2R3B.
- Found in complexes with one another: SMARCA4, SMARCB1 [PMID 8895581, 9584200, 9710619, 9843504, 9845365, 10884406 and 21 more].